Organism: Homo sapiens
Type: enzyme
EC: 3.1.3.48
Location: Cytoplasm
General function: Involved in phosphatase activity
Specific function: Acts as negative regulator of T-cell receptor (TCR) signaling by direct dephosphorylation of the Src family kinases LCK and FYN, ITAMs of the TCRz/CD3 complex, as well as ZAP70, VAV, VCP and other key signaling molecules. Associates with and probably dephosphorylates CBL. Dephosphorylates LCK at its activating 'Tyr-394' residue. Dephosphorylates ZAP70 at its activating 'Tyr-493' residue. Dephosphorylates the immune system activator SKAP2.
Domains: Y_phosphatase (PF00102)

Reactions
Protein tyrosine phosphate + Water = protein tyrosine + Phosphate (experimental data)

Associated metabolites
Phosphate; Water

Gene Ontology
Biological process: T cell differentiation; negative regulation of T cell activation; negative regulation of T cell receptor signaling pathway; T cell receptor signaling pathway; phosphoanandamide dephosphorylation; regulation of B cell receptor signaling pathway; regulation of innate immune response; regulation of natural killer cell proliferation
Cellular component: nucleus; perinuclear region of cytoplasm; internal side of plasma membrane
Function: phosphoric ester hydrolase activity; phosphatase activity; hydrolase activity; catalytic activity; phosphoprotein phosphatase activity; protein tyrosine phosphatase activity; hydrolase activity, acting on ester bonds
Molecular function: kinase binding; SH3 domain binding; protein tyrosine phosphatase activity
Process: cellular metabolic process; phosphorus metabolic process; phosphate metabolic process; dephosphorylation; protein amino acid dephosphorylation; metabolic process

References
PMID 15489334, PMID 16710414, PMID 19167335, PMID 10068674, PMID 18056643, PMID 19371084, PMID 15273934, PMID 15004560

Protein: Tyrosine-protein phosphatase non-receptor type 22 (gene PTPN22, UniProt Q9Y2R2, HMDBP08933, locus 1p13.2); also called Hematopoietic cell protein-tyrosine phosphatase 70Z-PEP, LyP, Lymphoid phosphatase, PEST-domain phosphatase, PEP